Archaeosine-tRNA biosynthesis in Korarchaeum cryptofilum (strain OPF8)

Class: tRNA modification

Member: tRNA-guanine(15) transglycosylase, gene tgtA (Kcr_1361), UniProt B1L6M8, EC 2.4.2.48
  guanosine(15) in tRNA + 7-cyano-7-carbaguanine = 7-cyano-7-carbaguanosine(15) in tRNA + guanine [RHEA:43164]
  Cofactors: Zn(2+)
  Evidence for the pathway: by sequence model
